Pathway: AMP biosynthesis via salvage pathway
Organism: Leptospira borgpetersenii serovar Hardjo-bovis (strain JB197)

Class: Purine metabolism

Sub-pathway: AMP from ADP
Step 1 of 1: Adenylate kinase, gene adk (LBJ_2638), UniProt Q04PV9, EC 2.7.4.3
  AMP + ATP = 2 ADP [RHEA:12973]
  Location: Cytoplasm
  Function: Catalyzes the reversible transfer of the terminal phosphate group between ATP and AMP. Plays an important role in cellular energy homeostasis and in adenine nucleotide metabolism.
  Evidence for the pathway: by sequence model

Sub-pathway: AMP from adenine
Step 1 of 1: Adenine phosphoribosyltransferase, gene apt (LBJ_4170), UniProt Q04NG3, EC 2.4.2.7
  AMP + diphosphate = 5-phospho-alpha-D-ribose 1-diphosphate + adenine [RHEA:16609]
  Location: Cytoplasm
  Evidence for the pathway: by sequence model
